a 1o-methyl-3-oxoundecanoyl-[acp] (cpd48402) in ModelSEED biochemistry

formula C26H46N3O10PR2S, charge 0; SMILES *[NH2+][C@@H](COP(=O)([O-])OCC(C)(C)[C@@H](O)C(=O)NCCC(=O)NCCSC(=O)CC(=O)CCCCCCC(C)C)C(*)=O

Synonyms: a 10-methyl-3-oxoundecanoyl-[acyl-carrier-protein]

MetaCyc 10-Methyl-3-Oxoundecanoyl-ACPs

Formed in:
- NADP + a (3R)-3-hydroxy-10-methylundecanoyl-[acp] <=> NADPH + H+ + a 1o-methyl-3-oxoundecanoyl-[acp] (rxn57618)
- Malonyl-acyl-carrierprotein- + an 8-methylnonanoyl-[acyl-carrier protein] <=> CO2 + ACP + a 1o-methyl-3-oxoundecanoyl-[acp] (rxn58239)